MNXR203636: reaction in the MetaNetX namespace

Reaction: N-acetyl-D-galactosamine + an alpha-L-Fuc-(1->2)-beta-D-Gal-(1->3)-alpha-D-GalNAc-(1->3)-[alpha-L-Fuc-(1->2)]-beta-D-Gal-(1->4)-beta-D-GlcNAc derivative = an alpha-D-GalNAc-(1->3)-[alpha-L-Fuc-(1->2)]-beta-D-Gal-(1->3)-alpha-D-GalNAc-(1->3)-[alpha-L-Fuc-(1->2)]-beta-D-Gal-(1->4)-beta-D-GlcNAc derivative + H2O
Not balanced or not checked.

The same reaction in each source database:
- Rhea 82791: an alpha-D-GalNAc-(1->3)-[alpha-L-Fuc-(1->2)]-beta-D-Gal-(1->3)-alpha-D-GalNAc-(1->3)-[alpha-L-Fuc-(1->2)]-beta-D-Gal-(1->4)-beta-D-GlcNAc derivative + H2O = an alpha-L-Fuc-(1->2)-beta-D-Gal-(1->3)-alpha-D-GalNAc-(1->3)-[alpha-L-Fuc-(1->2)]-beta-D-Gal-(1->4)-beta-D-GlcNAc derivative + N-acetyl-D-galactosamine
